MNXR186818: reaction in the MetaNetX namespace

Reaction: hexadecanoate + Reduced flavin + O2 = Flavin + H2O
Not balanced or not checked.
Compounds:
- hexadecanoate (MNXM108; chebi:7896), C16H31O2, charge -1, SMILES CCCCCCCCCCCCCCCC(=O)[O-]
- Reduced flavin (MNXM728242; seedM:cpd21035), C12H11N4O2*, charge 0, SMILES [*]N1C2=CC(C)=C(C)C=C2NC2C(=O)NC(=O)N=C21
- O2 (MNXM735438; chebi:15379), O2, charge 0, SMILES O=O
- Flavin (MNXM729101; seedM:cpd11630), C12H9N4O2*, charge 0, SMILES [*]N1C2=CC(C)=C(C)C=C2N=C2C(=O)NC(=O)N=C21
- H2O (WATER; mnx:WATER), H2O, charge 0, SMILES [H]O[H]

The same reaction in each source database:
- ModelSEED rxn46340: O2 + Palmitate + Reduced flavin = H2O + Flavin
